Reaction: 5,10-Methylenetetrahydrofolate + 2'-Deoxy-2'-fluorouridine-5'-monophosphate <-> Dihydrofolate + 2'-Deoxy-2'-fluorothymidine-5'-monophosphate (SABIO-RK)

Escherichia coli: thymidylate synthase (EC 2.1.1.45), thyA (P0A884). Source: Thymidylate synthetase from Escherichia coli K12. Purification, and dependence of kinetic properties on sugar conformation and size of the 2' substituent (PMID 42538).
  5,10-Methylenetetrahydrofolate + 2'-Deoxy-2'-fluorouridine-5'-monophosphate => Dihydrofolate + 2'-Deoxy-2'-fluorothymidine-5'-monophosphate; activated by Mg2+; 30 °C; Vmax 2.917e-05 mol s^-1 g^-1, concentration(5,10-Methylenetetrahydrofolate) 0.001 M, concentration(unknown compound) 5e-08 katal l^-1, concentration(Mg2+) 0.03 M, Km(2'-Deoxy-2'-fluorouridine-5'-monophosphate) 0.00011 M
  5,10-Methylenetetrahydrofolate + 2'-Deoxy-2'-fluorouridine-5'-monophosphate => Dihydrofolate + 2'-Deoxy-2'-fluorothymidine-5'-monophosphate; activated by Mg2+; 30 °C; concentration(5,10-Methylenetetrahydrofolate) 0 to 0.001 M, concentration(Mg2+) 0.03 M, concentration(2'-Deoxy-2'-fluorouridine-5'-monophosphate) 0.0003 M, Vmax 3.083e-05 mol s^-1 g^-1, concentration(unknown compound) 5e-08 katal l^-1, Km(5,10-Methylenetetrahydrofolate) 5.5e-05 M